Organism: Halorhodospira halophila (strain DSM 244 / SL1) (Ectothiorhodospira halophila (strain DSM 244 / SL1))

Sub-pathway: CoA from (R)-pantothenate
Step 1 of 5: Type III pantothenate kinase, gene coaX (Hhal_0874), UniProt A1WVD8, EC 2.7.1.33
  (R)-pantothenate + ATP = (R)-4'-phosphopantothenate + ADP + H(+) [RHEA:16373]
  Cofactors: NH4(+), K(+)
  Location: Cytoplasm
  Function: Catalyzes the phosphorylation of pantothenate (Pan), the first step in CoA biosynthesis.
  Evidence for the pathway: by sequence model
Step 4 of 5: Phosphopantetheine adenylyltransferase, gene coaD (Hhal_2309), UniProt A1WZG0, EC 2.7.7.3
  (R)-4'-phosphopantetheine + ATP + H(+) = 3'-dephospho-CoA + diphosphate [RHEA:19801]
  Cofactors: Mg(2+)
  Location: Cytoplasm
  Evidence for the pathway: by sequence model

Pathway: coenzyme A biosynthesis (cofactor biosynthesis) in Halorhodospira halophila (strain DSM 244 / SL1) (Ectothiorhodospira halophila (strain DSM 244 / SL1)).
